Trichlorfon: biotransformation pathway (enviPath, EAWAG-SOIL)

The study carried out with the parent compound showed that the degradation of trichlorfon in soil is pH dependent. No information regarding to the percent of the metabolites at pH 7 and pH 5 is given in the report. However, accumulation of desmethyl dichlorvos and an unknown metabolite, proposed to be dichlorvinyl phosphate seems to occur at pH 5 as the table 4 given in the page 5 of the Document M shows. Thus, 37.55% TAR was identified as desmethyl-dichlorvos in a sandy loam and 40.68% as dichlorvinylphosphate in a high organic silt loam, no reaching a plateau at the end of the study. Dichlorvos was not detected in this study. The notifier proposes that trichlorfon degrades to desmethyl dichlorvos by two routes by the desmethylation of the parent and also by DDVP via at pH 7, acting Dichlorvos as an intermediate in the degradation of trichlorfon. In the degradation study carried out with DDVP no accumulation of desmethyl Dichlorvos was seen. This might be because of the pH of water used in the study is neutral, but this information is not given in the report.